E3 ubiquitin-protein ligase MARCH9 (gene MARCH9, UniProt Q86YJ5, HMDBP09327, locus 12q14.1); also called MARCH-IX, Membrane-associated RING finger protein 9, Membrane-associated RING-CH protein IX, RING finger protein 179

Organism: Homo sapiens
Type: enzyme
EC: 2.3.2.27
Location: Golgi apparatus membrane; Lysosome membrane; Multi-pass membrane protein; Multi-pass membrane protein
General function: Involved in zinc ion binding
Specific function: E3 ubiquitin-protein ligase that may mediate ubiquitination of MHC-I, CD4 and ICAM1, and promote their subsequent endocytosis and sorting to lysosomes via multivesicular bodies. E3 ubiquitin ligases accept ubiquitin from an E2 ubiquitin-conjugating enzyme in the form of a thioester and then directly transfer the ubiquitin to targeted substrates
Domains: zf-C3HC4 (PF00097)

Associated metabolites
Adenosine monophosphate; Pyrophosphate; Adenosine triphosphate; Phosphate

Gene Ontology
Function: ion binding; transition metal ion binding; binding; metal ion binding; zinc ion binding; cation binding

References
PMID 14702039, PMID 15489334, PMID 17174307, PMID 14722266